Pathway figure: Synthesis and Significance of Arachidonic Acid, a Substrate for Cyclooxygenases, Lipoxygenases, and Cytochrome P450 Pathways in the Tumorigenesis of Glioblastoma Multiforme, Including a Pan-Cancer Comparative Analysis
Paper: Synthesis and Significance of Arachidonic Acid, a Substrate for Cyclooxygenases, Lipoxygenases, and Cytochrome P450 Pathways in the Tumorigenesis of Glioblastoma Multiforme, Including a Pan-Cancer Comparative Analysis. Jan Korbecki, et al. Cancers (Basel). 2023 Feb;15(3):946. PMC9913267, F4
Text mining of the figure suggests these Homo sapiens genes: LTC4S, GGT5, DPEP1, DPEP2

Caption: 5-LOX pathway. ARA C20:4n-6 is converted to 5-HpETE with 5-LOX. This enzyme also catalyzes the next step in leukotriene biosynthesis. It converts 5-HpETE into LTA4, which can then be converted into LTB4 with LTA4H, into LTC4 with LTC4S, or into 5-oxo-ETE. 5-HpETE can also be converted to 5-oxo-ETE. LTC4 can be converted to other cysteinyl leukotrienes. LTC4 can be converted to LTF4 with the involvement of carboxypeptidase A or to LTD4 with the involvement of GGT1 and GGT5. Subsequently, LTD4 can be converted into LTE4 with the participation of DPEP1 and DPEP2, and then converted into LTF4 with γ-glutamyltranspeptidase. ↑—higher expression of given enzymes in GBM tumor relative to healthy tissue.
